Protein: HMGN1 (high mobility group nucleosome binding domain 1)
Species: Homo sapiens
Database: PhosphoSitePlus regulatory sites
Protein type: DNA-binding; Nuclear receptor co-regulator
UniProt: P05114

Modified sites with a known effect (17):
- K3 acetylation: _____MPkRKVSSAE | domain HMG14_17 | function: molecular association, regulation | other binding: DNA (disrupted) | PMID 10753971
- S7 phosphorylation: _MPKRKVsSAEGAAK | domain HMG14_17 | function: intracellular localization | note: Phosphorylation facilitates localization to non-nuclear pools. | PMID 10739259
- S8 phosphorylation: MPKRKVSsAEGAAKE | domain HMG14_17 | function: intracellular localization | note: Phosphorylation facilitates localization to non-nuclear pools. | PMID 10739259
- K14 acetylation: SSAEGAAkEEPKRRS | domain HMG14_17 | function: molecular association, regulation | other binding: DNA (disrupted) | PMID 10753971
- K18 acetylation: GAAKEEPkRRSARLS | domain HMG14_17 | function: molecular association, regulation | other binding: DNA (disrupted) | PMID 10753971
- S21 phosphorylation: KEEPKRRsARLSAKP | domain HMG14_17 | function: molecular association, regulation; intracellular localization | process: transcription, altered | protein binding: 14-3-3 zeta (induced); SRF (disrupted) | other binding: DNA (disrupted) | PMID 10739259; 12215538; 17938209
- S25 phosphorylation: KRRSARLsAKPPAKV | domain HMG14_17 | function: molecular association, regulation; intracellular localization | process: transcription, altered | protein binding: 14-3-3 zeta (induced); SRF (disrupted) | other binding: DNA (disrupted) | PMID 10739259; 12215538; 17938209
- K27 acetylation: RSARLSAkPPAKVEA | domain HMG14_17 | function: molecular association, regulation | other binding: DNA (disrupted) | PMID 10753971
- K31 acetylation: LSAKPPAkVEAKPKK | domain HMG14_17 | function: molecular association, regulation | other binding: DNA (disrupted) | PMID 10753971
- K38 acetylation: KVEAKPKkAAAKDKS | domain HMG14_17 | function: molecular association, regulation | other binding: DNA (disrupted) | PMID 10753971
- K42 acetylation: KPKKAAAkDKSSDKK | domain HMG14_17 | function: molecular association, regulation | other binding: DNA (disrupted) | PMID 10753971
- K48 acetylation: AKDKSSDkKVQTKGK | domain HMG14_17 | function: molecular association, regulation | other binding: DNA (disrupted) | PMID 10753971
- K53 acetylation: SDKKVQTkGKRGAKG | domain HMG14_17 | function: molecular association, regulation | other binding: DNA (disrupted) | PMID 10753971
- K55 acetylation: KKVQTKGkRGAKGKQ | domain HMG14_17 | function: molecular association, regulation | other binding: DNA (disrupted) | PMID 10753971
- K59 acetylation: TKGKRGAkGKQAEVA | domain HMG14_17 | function: molecular association, regulation | other binding: DNA (disrupted) | PMID 10753971
- K61 acetylation: GKRGAKGkQAEVANQ | domain HMG14_17 | function: molecular association, regulation | other binding: DNA (disrupted) | PMID 10753971
- K82 acetylation: PAENGETkTEESPAS | domain HMG14_17 | function: molecular association, regulation | other binding: DNA (disrupted) | PMID 10753971
